beta-lactamase class D OXA-213
KEGG ortholog K19318
Symbol: blaOXA-213
EC: 3.5.2.6

[Pathways]
beta-Lactam resistance (map01501)

[Modules]
Carbapenem resistance (M00851)

[Functional classification]
KEGG Orthology (KO) > Brite Hierarchies > Protein families: signaling and cellular processes > Antimicrobial resistance genes
Enzymes > 3. Hydrolases > 3.5  Acting on carbon-nitrogen bonds, other than peptide bonds > 3.5.2  In cyclic amides > 3.5.2.6  beta-lactamase
Antimicrobial resistance genes > Gene variants > beta-Lactamase genes > Class D [MT]
Antimicrobial resistance: KEGG signatures [br01600.html] > Signature KOs for antimicrobial resistance

[Cross-references]
COG: COG2602
GO: 0008800 0008658

[References]
Figueiredo S et al. Identification of the naturally occurring genes encoding carbapenem-hydrolysing oxacillinases from Acinetobacter haemolyticus, Acinetobacter johnsonii, and Acinetobacter calcoaceticus. Clin Microbiol Infect 18:907-13 (2012) doi:10.1111/j.1469-0691.2011.03708.x
